# ITGB3BP (integrin subunit beta 3 binding protein)

Organism: Homo sapiens
Source: PhosphoSitePlus regulatory sites

Modified sites with a known effect (1):
- S28 phosphorylation: SKITRKKsVITYSPT | domain CENP-R | function: activity, induced; molecular association, regulation | process: apoptosis, induced; transcription, induced; cell growth, altered | protein binding: ER-alpha (induced) | PMID 18521086; 25409762

Protein type: Cell adhesion; Motility/polarity/chemotaxis; Nuclear receptor co-regulator; Transcription, coactivator/corepressor
UniProt: Q13352
